CD93/Multimerin-2/β1 integrin complex function in angiogenesis (Human)
GO-CAM causal activity model. Organism: Homo sapiens.

Activities in causal order:
1. receptor ligand activity, enabled by MMRN2 [direct assay: PMID 28671670]
   input: CD93 [PMID 28671670]
   occurs in: extracellular region (part of endothelial cell) [PMID 11559704]
   part of: angiogenesis [PMID 31138217]
   directly positively regulates (+) step 2 (CD93 signaling receptor activity) [direct assay: PMID 28671670]
2. signaling receptor activity, enabled by CD93 [direct assay: PMID 28671670]
   input: ITGB1 [PMID 29763414]
   occurs in: plasma membrane (part of endothelial cell) [GO_REF:0000054]
   part of: angiogenesis [PMID 28671670]
   directly positively regulates (+) step 3 (ITGB1 coreceptor activity) [direct assay: PMID 28671670]
3. coreceptor activity, enabled by ITGB1 [author statement supported by traceable reference: PMID 23125415]
   occurs in: plasma membrane (part of endothelial cell) [PMID 12869515]
   part of: angiogenesis [PMID 29763414]

Gene products: CD93, ITGB1, MMRN2